MKNK1 (MAP kinase interacting serine/threonine kinase 1)
Signalling relations curated in SPIKE. Organism: Homo sapiens.

- Upstream: ERK activates (+) MKNK1 by phosphorylation [Klann 2004, PMID 15550948]
- Upstream: MAPK14 activates (+) MKNK1 by dephosphorylation [Klann 2004, PMID 15550948]
- Interacts with: DNAJC7 (Y2H) [PMID 20936779]; HSP90AB1 (Y2H) [PMID 20936779]; MBP (IP) [PMID 16713569]; EIF4G1 (Y2H) [PMID 9878069, 17145710]; EIF4E (Y2H) [PMID 9878069, 10022874, 17145710]; EIF4G3 [PMID 9878069]; PRKDC (Y2H) [PMID 20936779]; CREBBP (Y2H) [PMID 20936779]; EIF4G2 [PMID 9878069]; MAPK14 (Y2H) [PMID 20936779]